Reaction: UDP + H(+) + Lotaustralin = UDP-alpha-D-glucose + (2R)-2-hydroxy-2-methylbutanenitrile
Mass and charge balanced.
Compounds:
- UDP (MNXM1102128; chebi:58223), C9H11N2O12P2, charge -3, SMILES O=C1C=CN([C@@H]2O[C@H](COP(=O)([O-])OP(=O)([O-])[O-])[C@@H](O)[C@H]2O)C(=O)N1
- H(+) (MNXM1; mnx:PROTON), H, charge 1, SMILES [H+]
- Lotaustralin (MNXM727347; chebi:6542), C11H19NO6, charge 0, SMILES CC[C@](C)(C#N)O[C@@H]1O[C@H](CO)[C@@H](O)[C@H](O)[C@H]1O
- UDP-alpha-D-glucose (MNXM1364019; chebi:58885), C15H22N2O17P2, charge -2, SMILES O=C1C=CN([C@@H]2O[C@H](COP(=O)([O-])OP(=O)([O-])O[C@H]3O[C@H](CO)[C@@H](O)[C@H](O)[C@H]3O)[C@@H](O)[C@H]2O)C(=O)N1
- (2R)-2-hydroxy-2-methylbutanenitrile (MNXM726885; chebi:60908), C5H9NO, charge 0, SMILES CC[C@@](C)(O)C#N

The same reaction in each source database:
- KEGG: (2R)-2-Hydroxy-2-methylbutanenitrile + UDP-glucose <=> UDP + Lotaustralin
- ModelSEED: UDP-glucose + (2R)-2-Hydroxy-2-methylbutanenitrile = UDP + Lotaustralin

Names: UDP-glucose:(2R)-2-hydroxy-2-methylbutanenitrile beta-D-glucosyltransferase; RXN-9643.c.metaexp.CPD-12575_CPD-12699; UDP-glucose:(2R)-2-Hydroxy-2-methylbutanenitrile beta-D-glucosyltransferase; linamarin synthase
EC numbers: 2.4.1.63 (linamarin synthase)
Source identifiers: KEGG R10037, ModelSEED rxn37424
MetaNetX MNXR143689
